A compound

## Properties
  Formula: C7H16O2
  Exact mass: 132.115
  Mol weight: 132.2007

Name of this compound: 1-tert-Butoxy-2-propanol
KEGG compound C19356
Also called: 1-(1,1-Dimethylethoxy)-2-propanol; Propylene glycol mono-t-buthyl ether

## Cross-references
  CAS: 57018-52-7
  PubChem: 124490028
  ChEBI: 82413
